citrate-lyase deacetylase
Rhea reaction RHEA:13657

Enzyme classification: EC 3.1.2.16, citrate-lyase deacetylase
Equation: acetyl-[citrate lyase ACP] + H2O = holo-[citrate lyase ACP] + acetate + H(+)
Left side:
- acetyl-[citrate lyase ACP]: GENERIC:13710; reactive part S-acetyl-O-[2'-(5-phosphoribosyl)-3'-dephospho-CoA]-L-serine(3-) residue (CHEBI:137976)
- H2O [water]: CHEBI:15377; formula H2O, charge 0; SMILES O
Right side:
- holo-[citrate lyase ACP]: GENERIC:10158; reactive part O-[2'-(5-phosphoribosyl)-3'-dephospho-CoA]-L-serine residue (CHEBI:82683)
- acetate: CHEBI:30089; formula C2H3O2, charge -1; SMILES CC(=O)[O-]
- H(+) [hydron]: CHEBI:15378; formula H, charge 1; SMILES [H+]
Reaction SMILES (left to right): *N[C@@H](COP(=O)([O-])OC[C@H]1O[C@H](O[C@@H]2[C@H](O)[C@@H](COP(=O)([O-])OP(=O)([O-])OCC(C)(C)[C@@H](O)C(=O)NCCC(=O)NCCSC(C)=O)O[C@H]2N2C=NC3=C2N=CN=C3N)[C@H](O)[C@@H]1O)C(*)=O.[H]O[H]>>*N[C@@H](COP(=O)([O-])OC[C@H]1O[C@H](O[C@@H]2[C@H](O)[C@@H](COP(=O)([O-])OP(=O)([O-])OCC(C)(C)[C@@H](O)C(=O)NCCC(=O)NCCS)O[C@H]2N2C=NC3=C2N=CN=C3N)[C@H](O)[C@@H]1O)C(*)=O.CC(=O)[O-].[H+]
Status: approved, chemically balanced.
Gene Ontology function: GO:0047778 [citrate-(pro-3S)-lyase] thiolesterase activity
Cross-references: EcoCyc CITRATE-PRO-3S-LYASE-THIOLESTERASE-RXN; MetaCyc CITRATE-PRO-3S-LYASE-THIOLESTERASE-RXN; KEGG R04450
Specific form of: a thioester + H2O = a thiol + a carboxylate + H(+) (RHEA:82919)

Literature: PMID:7460909
